Organism: Homo sapiens
Source: DisGeNet, disease

Members (9):
1. FOXRED1, MGME1, MPV17, NOL3, NOS2, NUBPL, POLG, SCO1, SOD2

Category: Electron Transport Chain Deficiencies, Mitochondrial